Activated hedgehog gene pattern correlates with dismal clinical outcome and tumor microenvironment heterogeneity in hepatocellular carcinoma
Activated hedgehog gene pattern correlates with dismal clinical outcome and tumor microenvironment heterogeneity in hepatocellular carcinoma. Limin Zhen, et al. Heliyon. 2024 Mar 15;10(5). PMC10926087, F1

Molecules and their interactions in Hedgehog signaling pathway

Text mining of the figure suggests these Homo sapiens genes: SMO, GLI3, CDON, BOC, CSNK1A1, KIF7, SUFU, GLI2, GSK3B, HHAT, GPR161, DISP2, SCUBE2, GRK2, EVC, EVC2, PTCH1
